Reaction: reduced [NADPH--hemoprotein reductase] + O2 + (1'S)-averantin = oxidized [NADPH--hemoprotein reductase] + (1'S,5'S)-5'-hydroxyaverantin + H2O
Not balanced or not checked.
Compounds:
- reduced [NADPH--hemoprotein reductase] (MNXM1090405; rheaG:11964)
- O2 (MNXM735438; chebi:15379), O2, charge 0, SMILES O=O
- (1'S)-averantin (MNXM8323; chebi:77899), C20H19O7, charge -1, SMILES CCCCC[C@H](O)C1=C(O)C=C2C(=O)C3=C(C(=O)C2=C1O)C(O)=CC([O-])=C3
- oxidized [NADPH--hemoprotein reductase] (MNXM1090406; rheaG:11965)
- (1'S,5'S)-5'-hydroxyaverantin (MNXM9371; chebi:77900), C20H19O8, charge -1, SMILES C[C@H](O)CCC[C@H](O)C1=C(O)C=C2C(=O)C3=C(C(=O)C2=C1O)C(O)=CC([O-])=C3
- H2O (WATER; mnx:WATER), H2O, charge 0, SMILES [H]O[H]

The same reaction in each source database:
- Rhea: (1'S)-averantin + reduced [NADPH--hemoprotein reductase] + O2 = (1'S,5'S)-5'-hydroxyaverantin + oxidized [NADPH--hemoprotein reductase] + H2O + H(+)

Names: averantin hydroxylase
EC numbers: 1.14.14.116 (averantin hydroxylase)
Source identifiers: Rhea 35571
MetaNetX MNXR167074
